# lidocaine
Type: chemical
Organism: Homo sapiens
Identifier: CHEBI:6456

Targets:
- lidocaine (chemical) down-regulates the activity of SCN2A by chemical inhibition. PMID 1658608
- lidocaine (chemical) down-regulates the activity of SCN5A by chemical inhibition. PMID 8786356